Pathway figure: Mechanism and relevant mediators associated with neuronal apoptosis and potential therapeutic targets in subarachnoid hemorrhage
Paper: The mechanism and relevant mediators associated with neuronal apoptosis and potential therapeutic targets in subarachnoid hemorrhage. Qi Tian, et al. Neural Regen Res. 2023 Feb;18(2):244-252. PMC9396483, F5

Caption: Potential targets for drug therapy after SAH.Several apoptosis pathways are activated after SAH, including extrinsic, mitochondrial, ER, p53 and ROS pathways. SAH can be treated with a variety of apoptosis inhibitors including death receptor inhibitors, mitochondrial apoptosis pathway inhibitors, ERS inhibitors, ROS inhibitors, p53 inhibitors, and Ca2+ antagonists. ER/ERS: Endoplasmic reticulum/endoplasmic reticulum stress; ROS: reactive oxygen species; SAH: subarachnoid hemorrhage.
